Cys-Cys-HlmE (cpd36733) in ModelSEED biochemistry

formula C20H33N5O10PR2S3, charge 1; SMILES *[NH2+][C@@H](COP(=O)([O-])OCC(C)(C)[C@@H](O)C(=O)NCCC(=O)NCCSC(=O)C(C=S)NC(=O)C([NH3+])C=S)C(*)=O

Synonyms: a (2E)-2-[(2E)-2-azanidyl-3-sulfanylprop-2-enamido]-3-[HlmE non-ribosomal peptide synthetase]

MetaCyc Cys-Cys-HlmE

Formed in:
- ATP + L-Cysteine + Acceptor + 2-Amino-3-sulfanylprop-2-enoate-HlmE <=> PPi + AMP + H+ + Donor-H2 + Cys-Cys-HlmE (rxn42521)
Consumed in:
- Cys-Cys-HlmE <=> H+ + 4N-2mthio-5oxo-3Spyrrolidine-2-COOH-HlmE (rxn46810)